10-methyl-dodecanoyl-ACP (cpd11511) in ModelSEED biochemistry

formula C24H45N2O8PRS, charge -1, mass 553.0

Formed in:
- NADPH + H+ + 10-methyl-trans-dodec-2-enoyl-ACP <=> NADP + 10-methyl-dodecanoyl-ACP (rxn05374, EC 1.3.1.0)
- NADH + H+ + 10-methyl-trans-dodec-2-enoyl-ACP <=> NAD + 10-methyl-dodecanoyl-ACP (rxn05436, EC 1.3.1.0)
Consumed in:
- Malonyl-acyl-carrierprotein- + 10-methyl-dodecanoyl-ACP <=> CO2 + ACP + 12-methyl-3-oxo-tetra-decanoyl-ACP (rxn05375, EC 2.3.1.0)